Curated chemical-gene interactions, Comparative Toxicogenomics Database
Organism: Homo sapiens

Effects on cell and tissue processes:
- the compound promotes the reaction [Erlotinib Hydrochloride results in increased positive regulation of cell death], in Skin, Cell Line, Tumor (PMID 23125191)
- the compound promotes the reaction [Erlotinib Hydrochloride results in increased positive regulation of cell death], in Epithelial Cells, Cell Line, Tumor (PMID 23125191)

Compound: 4,4-dimethylcholesta-8,14-dien-3-ol (MeSH C071868)
